RHEA:36587: aldose 1-dehydrogenase [NAD(P)(+)]

Enzyme classification: EC 1.1.1.359, aldose 1-dehydrogenase [NAD(P)(+)]
Equation: an aldopyranose + NADP(+) = aldono-1,5-lactone + NADPH + H(+)
Left side:
- an aldopyranose: CHEBI:140379; formula C5H9O5R, charge 0; SMILES *C1OC(O)C(O)C(O)C1O
- NADP(+) [NADP(3−)]: CHEBI:58349; formula C21H25N7O17P3, charge -3; SMILES NC(=O)c1ccc[n+]([C@@H]2O[C@H](COP(=O)([O-])OP(=O)([O-])OC[C@H]3O[C@@H](n4cnc5c(N)ncnc54)[C@H](OP(=O)([O-])[O-])[C@@H]3O)[C@@H](O)[C@H]2O)c1
Right side:
- aldono-1,5-lactone [an aldono-1,5-lactone]: CHEBI:140380; formula C5H7O5R, charge 0; SMILES *C1OC(=O)C(O)C(O)C1O
- NADPH [NADPH(4−)]: CHEBI:57783; formula C21H26N7O17P3, charge -4; SMILES NC(=O)C1=CN([C@@H]2O[C@H](COP(=O)([O-])OP(=O)([O-])OC[C@H]3O[C@@H](n4cnc5c(N)ncnc54)[C@H](OP(=O)([O-])[O-])[C@@H]3O)[C@@H](O)[C@H]2O)C=CC1
- H(+) [hydron]: CHEBI:15378; formula H, charge 1; SMILES [H+]
Reaction SMILES (left to right): *C1OC(O)C(O)C(O)C1O.NC(=O)C1=CC=C[N+]([C@@H]2O[C@H](COP(=O)([O-])OP(=O)([O-])OC[C@H]3O[C@@H](N4C=NC5=C4N=CN=C5N)[C@H](OP(=O)([O-])[O-])[C@@H]3O)[C@@H](O)[C@H]2O)=C1>>*C1OC(=O)C(O)C(O)C1O.NC(=O)C1=CN([C@@H]2O[C@H](COP(=O)([O-])OP(=O)([O-])OC[C@H]3O[C@@H](N4C=NC5=C4N=CN=C5N)[C@H](OP(=O)([O-])[O-])[C@@H]3O)[C@@H](O)[C@H]2O)C=CC1.[H+]
Status: approved, chemically balanced.
Gene Ontology function: GO:0004090 carbonyl reductase (NADPH) activity
Cross-references: KEGG R10429; MetaCyc RXN-14233
Specific form of: a secondary alcohol + NADP(+) = a ketone + NADPH + H(+) (RHEA:19257)
General form of 5 reaction(s):
- D-glucose + NADP(+) = D-glucono-1,5-lactone + NADPH + H(+) (RHEA:14405)
- D-galactose + NADP(+) = D-galactono-1,5-lactone + NADPH + H(+) (RHEA:18625)
- D-xylose + NADP(+) = D-xylono-1,5-lactone + NADPH + H(+) (RHEA:22000)
- D-galactose 6-phosphate + NADP(+) = 6-phospho-D-galactono-1,5-lactone + NADPH + H(+) (RHEA:62072)
- D-glucose 6-sulfate + NADP(+) = 6-sulfo-D-glucono-1,5-lactone + NADPH + H(+) (RHEA:62080)

Enzymes curated in Swiss-Prot (1 proteins, 1 organisms):
- Saccharolobus solfataricus (Sulfolobus solfataricus): gdh, Glucose 1-dehydrogenase (O93715; experimental; PMID:12824170, PMID:3827812)

Literature: PMID:16556607, PMID:3827812
